(3R)-hydroxytetradecanoate (cpd41459) in ModelSEED biochemistry

formula C14H27O3, charge -1; SMILES CCCCCCCCCCC[C@@H](O)CC(=O)[O-]; InChIKey ATRNZOYKSNPPBF-CYBMUJFWSA-M

Synonyms: (3R)-hydroxy myristic acid; (3R)-hydroxymyristate; (3R)-3-hydroxymyristate; (3R)-3-hydroxytetradecanoate; (3R)-3-hydroxytetradecanoate(1-); (3R)-beta-hydroxymyristate; (R)-beta-hydroxymyristate

MetaCyc CPD-24809; ChEBI 85635

Formed in:
- H2O2 + Myristic acid => H2O + (3R)-hydroxytetradecanoate (rxn52202)
- H2O + lipid IVB => H+ + (3R)-hydroxytetradecanoate + 3-O-deacyl-lipid IVB (rxn60162)